An enzyme class
Reactions measured:
- H2O + Acetylcholine <-> Acetate + Choline
- H2O + Acetylthiocholine <-> Acetate + Thiocholine
- H2O + S-Propyl thioacetate <-> Acetate + Propane-1-thiol
- H2O + Propionylthiocholine <-> Propanoate + Thiocholine
- H2O + p-Nitrophenyl acetate <-> Acetate + p-Nitrophenol
- H2O + S-3,3-Dimethylbutyl thioacetate <-> Acetate + 3,3-Dimethylbutanethiol
- H2O + Butyrylthiocholine <-> Butanoate + Thiocholine
- H2O + p-Nitrophenyl propionate <-> Propanoate + p-Nitrophenol
- H2O + p-Nitrophenyl butyrate <-> Butanoate + p-Nitrophenol
- H2O + trans-Permethrin <-> 3-Phenoxybenzyl alcohol + trans-Dichlorochrysanthemic acid

EC 3.1.1.7, acetylcholinesterase (SABIO-RK enzyme)
Other names: acetylcholine acetylhydrolase; true cholinesterase; choline esterase I; cholinesterase; acetylthiocholinesterase; acetylcholine hydrolase; acetyl.beta-methylcholinesterase; AcCholE
Class: Hydrolases > Acting on ester bonds > Carboxylic ester hydrolases